Tricarboxylic acid cycle in Rhizobium johnstonii (strain DSM 114642 / LMG 32736 / 3841) (Rhizobium leguminosarum bv. viciae)

Class: Carbohydrate metabolism

Sub-pathway: succinate from succinyl-CoA (ligase route)
Step 1 of 1: Succinate--CoA ligase [ADP-forming] subunit beta, gene sucC (RL4438), UniProt Q1MAW1, EC 6.2.1.5
  succinyl-CoA + ADP + phosphate => succinate + ATP + CoA [RHEA:17661]
  succinyl-CoA + GDP + phosphate => GTP + succinate + CoA [RHEA:22120]
  Cofactors: Mg(2+)
  Function: Succinyl-CoA synthetase functions in the citric acid cycle (TCA), coupling the hydrolysis of succinyl-CoA to the synthesis of either ATP or GTP and thus represents the only step of substrate-level phosphorylation in the TCA. The beta subunit provides nucleotide specificity of the enzyme and binds the substrate succinate, while the binding sites for coenzyme A and phosphate are found in the alpha subunit.
  Evidence for the pathway: by sequence model
